One subsystem of iIS312_Trypomastigote, a genome-scale metabolic model of Trypanosoma cruzi Dm28c: 1 reaction and 2 genes.

1. Lysyl-tRNA synthetase, EC 6.1.1.6
   ATP C10H12N5O13P3 + L-Lysine + TRNA(Lys) -> AMP C10H12N5O7P + L-Lysine-tRNA (Lys) + Diphosphate  (cytosol)
   Genes: TCDM_06264 or TCDM_08178

Genes: TCDM_06264, TCDM_08178

Subsystem: *Lysine Biosynthesis